Reaction: ferruginol (MNXM53319) + 2 a reduced flavin (MNXM728238) + 2 O2 (MNXM735438) = 2 an oxidized flavin (MNXM729100) + sugiol (MNXM745657) + 3 H2O (WATER)
Not balanced or not checked.
Compounds:
- ferruginol (MNXM53319; chebi:78274), C20H30O, charge 0, SMILES CC(C)C1=C(O)C=C2C(=C1)CC[C@H]1C(C)(C)CCC[C@]21C
- a reduced flavin (MNXM728238; chebi:62787), C12H11N4O2*, charge 0, SMILES [*]N1C2=CC(C)=C(C)C=C2NC2=C1NC(=O)NC2=O
- O2 (MNXM735438; chebi:15379), O2, charge 0, SMILES O=O
- an oxidized flavin (MNXM729100; chebi:60531), C12H8N4O2*, charge -1, SMILES [*]N1C2=CC(C)=C(C)C=C2N=C2C(=O)[N-]C(=O)N=C21
- sugiol (MNXM745657; chebi:138961), C20H28O2, charge 0, SMILES CC(C)C1=CC2=C(C=C1O)[C@@]1(C)CCCC(C)(C)[C@@H]1CC2=O
- H2O (WATER; mnx:WATER), H2O, charge 0, SMILES [H]O[H]

The same reaction in each source database:
- MetaCyc: ferruginol + 2 a reduced [NADPH-hemoprotein reductase] + 2 dioxygen => sugiol + 2 an oxidized [NADPH-hemoprotein reductase] + 3 H2O

Names: sugiol synthase
EC numbers: 1.14.14.65 (sugiol synthase)
Source identifiers: MetaCyc RXN-18901
MetaNetX MNXR164123
